ZBTB5 (zinc finger and BTB domain containing 5)
Signalling relations curated in SPIKE. Organism: Homo sapiens.

- Interacts with: CCDC85B (Y2H) [PMID 16189514]; ST3GAL3 (IP) [PMID 16169070]